Dependence on signaling pathways based upon tumor suppressor status
Targeting NADPH Oxidases for the Treatment of Cancer and Inflammation. Michael Y. Bonner, et al. Cell Mol Life Sci. ;69(14):2435-2442. PMC4405775, F1

Dependence on signaling pathways based upon tumor suppressor status. Tumors that are deficient in p16ink4a are more likely to use a reactive oxygen/rac/NFkB signaling pathway, while tumors that have mutant p53 are more likely to use a noncanonical NFkB signaling pathway and phosphoinositol-3 kinase dependent but Akt independent pathway.

Automatic matches of the figure's words to Homo sapiens gene names (unchecked): PI3, RHOA, SGK3, STAT3, SRC
Automatic matches of the figure's words to Mus musculus gene names (unchecked): 106821731, Rhoa, Sgk3, Relb, Stat3, Src
